# 1-O-(1Z-alkenyl)-2-acyl-sn-glycero-3-phospho-L-serine

SwissLipids class SLM:000389607.
Abbreviation: PS(O-)
Synonyms: Phosphatidylserine (P-)
Parent class: 1-O-(alk-1-enyl)-2-acyl-glycero-3-phospho-L-serine
Formula: C9H13NO9PR2
SMILES: [NH3+][C@@H](COP([O-])(=O)OC[C@@H](COC=C/[*])OC([*])=O)C([O-])=O
ChEBI: CHEBI:78355
Lipid structures in the class: 1512